Organism: Escherichia coli K-12 MG1655
General function: DNA-templated transcription, initiation
Specific function: Sigma factors are initiation factors that promote the attachment of RNA polymerase to specific initiation sites and are then released. This sigma factor is responsible for the expression of enzymes involved in arginine catabolism. The open complex (sigma-54 and core RNA polymerase) serves as the receptor for the receipt of the melting signal from the remotely bound activator protein GlnG(NtrC).

## Gene Ontology
Function: arginine metabolic process; DNA binding; DNA-directed RNA polymerase activity; DNA-templated transcription, initiation; sequence-specific DNA binding transcription factor activity; sigma factor activity

Protein: RNA polymerase sigma-54 factor (rpoN, b3202, UniProt P24255)